Possible Homo sapiens genes, matched automatically to the figure's text: P4HTM

Caption: The suggested common intermediate complex (7a) between the reactions at different pH. At a pH~3, the favoured path leads to the copper 2-nitrosophenol complex (7b), while at a pH > 4 the preferred pathway leads to catechol (7c).
Paper: The Synthesis and Utility of Metal-Nitrosophenolato Compounds—Highlighting the Baudisch Reaction. Alexander J. Nicholls, et al. Molecules. 2019 Nov;24(22):4018. PMC6891451, S5
Pathway figure: Suggested common intermediate complex (7a) between the reactions at different pH
